MNXR97864: Enoyl-[acyl-carrier-protein] reductase (NADPH) (n-C4:0)

Reaction: NADP(+) (MNXM5) + Butyryl-ACP (n-C4:0ACP) (MNXM90458) = But-2-enoyl-[acyl-carrier protein] (MNXM728705) + NADPH (MNXM738702)
Not balanced or not checked.
Compounds:
- NADP(+) (MNXM5; chebi:58349), C21H25N7O17P3, charge -3, SMILES NC(=O)C1=CC=C[N+]([C@@H]2O[C@H](COP(=O)([O-])OP(=O)([O-])OC[C@H]3O[C@@H](N4C=NC5=C4N=CN=C5N)[C@H](OP(=O)([O-])[O-])[C@@H]3O)[C@@H](O)[C@H]2O)=C1
- Butyryl-ACP (n-C4:0ACP) (MNXM90458; biggM:butACP), C15H27N2O8PS*, charge -1, SMILES [*]OP(=O)([O-])OCC(C)(C)C(O)C(=O)NCCC(=O)NCCSC(=O)CCC
- But-2-enoyl-[acyl-carrier protein] (MNXM728705; biggM:but2eACP), C15H25N2O8PS*, charge -1, SMILES [*]OP(=O)([O-])OCC(C)(C)C(O)C(=O)NCCC(=O)NCCSC(=O)C=CC
- NADPH (MNXM738702; chebi:57783), C21H26N7O17P3, charge -4, SMILES NC(=O)C1=CN([C@@H]2O[C@H](COP(=O)([O-])OP(=O)([O-])OC[C@H]3O[C@@H](N4C=NC5=C4N=CN=C5N)[C@H](OP(=O)([O-])[O-])[C@@H]3O)[C@@H](O)[C@H]2O)C=CC1
EC numbers: 2.3.1.86 (fatty-acyl-CoA synthase system)

The same reaction in each source database:
- BiGG EAR40y (Enoyl-[acyl-carrier-protein] reductase (NADPH) (n-C4:0)): Butyryl-ACP (n-C4:0ACP) + Nicotinamide adenine dinucleotide phosphate = But-2-enoyl-[acyl-carrier protein] + H+ + Nicotinamide adenine dinucleotide phosphate - reduced
- BiGG EAR40y_1 (Enoyl-[acyl-carrier-protein] reductase (NADPH) (n-C4:0)): Butyryl-ACP (n-C4:0ACP) + Nicotinamide adenine dinucleotide phosphate = But-2-enoyl-[acyl-carrier protein] + H+ + Nicotinamide adenine dinucleotide phosphate - reduced
